Pathway: pentose phosphate pathway
Organism: Plasmodium falciparum (isolate 3D7)

Class: Carbohydrate degradation

Sub-pathway: D-ribose 5-phosphate from D-ribulose 5-phosphate (non-oxidative stage)
Step 1 of 1: Ribose-5-phosphate isomerase, gene PF3D7_0514600, UniProt Q8I3W2, EC 5.3.1.6
  aldehydo-D-ribose 5-phosphate = D-ribulose 5-phosphate [RHEA:14657]
  Function: Involved in the first step of the non-oxidative branch of the pentose phosphate pathway. It catalyzes the reversible conversion of ribose-5-phosphate to ribulose 5-phosphate.
  Evidence for the pathway: by similarity

Sub-pathway: D-ribulose 5-phosphate from D-glucose 6-phosphate (oxidative stage)
Step 1 of 3: Bifunctional glucose-6-phosphate 1-dehydrogenase/6-phosphogluconolactonase, gene GluPho, UniProt Q8IKU0, EC 3.1.1.31, 1.1.1.49
  6-phospho-D-glucono-1,5-lactone + H2O = 6-phospho-D-gluconate + H(+) [RHEA:12556] PMID:21443518
  D-glucose 6-phosphate + NADP(+) = 6-phospho-D-glucono-1,5-lactone + NADPH + H(+) [RHEA:15841] PMID:21443518
  Regulation: G6PD activity is inhibited by glucosamine-6-phosphate, NADPH, and 4-(4-bromophenyl)-7-(3,4-dimethoxyphenyl)-4,6,7,8-tetrahydroquinoline-2,5(1 H,3H)-dione. G6PD and 6PGL activities can be reversibly inhibited by S-glutathionylation (in vitro).
  Function: Bifunctional enzyme which catalyzes the first two steps of the oxidative pentose-phosphate pathway, which represents a route for the dissimilation of carbohydrates besides glycolysis. The main function of this enzyme is to provide reducing power (NADPH) and pentose phosphates for fatty acid and nucleic acid synthesis.
  Evidence for the pathway: experimental (PMID:21443518)
Step 2 of 3: Bifunctional glucose-6-phosphate 1-dehydrogenase/6-phosphogluconolactonase, gene GluPho, UniProt Q8IKU0, EC 3.1.1.31, 1.1.1.49
  6-phospho-D-glucono-1,5-lactone + H2O = 6-phospho-D-gluconate + H(+) [RHEA:12556] PMID:21443518
  D-glucose 6-phosphate + NADP(+) = 6-phospho-D-glucono-1,5-lactone + NADPH + H(+) [RHEA:15841] PMID:21443518
  Regulation: G6PD activity is inhibited by glucosamine-6-phosphate, NADPH, and 4-(4-bromophenyl)-7-(3,4-dimethoxyphenyl)-4,6,7,8-tetrahydroquinoline-2,5(1 H,3H)-dione. G6PD and 6PGL activities can be reversibly inhibited by S-glutathionylation (in vitro).
  Evidence for the pathway: experimental (PMID:21443518)
